Peptidoglycan recycling in Variovorax paradoxus (strain S110)

Class: Cell wall biogenesis

Member: Anhydro-N-acetylmuramic acid kinase, gene anmK (Vapar_4674), UniProt C5CM20, EC 2.7.1.170
  1,6-anhydro-N-acetyl-beta-muramate + ATP + H2O = N-acetyl-D-muramate 6-phosphate + ADP + H(+) [RHEA:24952]
  Function: Catalyzes the specific phosphorylation of 1,6-anhydro-N-acetylmuramic acid (anhMurNAc) with the simultaneous cleavage of the 1,6-anhydro ring, generating MurNAc-6-P. Is required for the utilization of anhMurNAc either imported from the medium or derived from its own cell wall murein, and thus plays a role in cell wall recycling.
  Evidence for the pathway: by sequence model
